SUPT5H (suppressor of Ty 5 homolog (S. cerevisiae))
Signalling relations curated in SPIKE. Organism: Homo sapiens.

Member of: CE:Pol II CTD:Spt5 complex (complex); DSIF complex (complex)
Interacts with: SAP30BP (Y2H) [PMID 16169070]; PHYHIP (Y2H) [PMID 16169070, 17145710]; CEP126 (Y2H) [PMID 17145710]; DYRK3 (Y2H) [PMID 16169070]; ZNF512B (Y2H) [PMID 15231748]; SUPT4H1 (IP) [PMID 10075709]; GTF3C1 (Y2H) [PMID 17145710]; MED31 (Y2H) [PMID 16169070, 17145710]; PPIA (Y2H) [PMID 16169070, 17145710]; POLR2A [PMID 10075709]; PRMT5 [PMID 15670829]; ZFYVE9 (Y2H) [PMID 15231748]; C9orf78 (Y2H) [PMID 17145710]; PIN1 (IP) [PMID 16713569]; RPL8 (Y2H) [PMID 17145710]; H2AX (Y2H) [PMID 16169070, 17145710]; DBN1 (Y2H) [PMID 16169070, 17145710]; PRMT1 (IP) [PMID 16713569]; IK (Y2H) [PMID 17145710]; DCAF6 (Y2H) [PMID 16169070, 17145710]